iECP_1309: Cofactor and Prosthetic Group Biosynthesis (part 2 of 2)
Organism: Escherichia coli 536
228 reactions and 180 genes.

109. Coproporphyrinogen oxidase (O2 required), EC 1.3.3.3
   Coproporphyrinogen III + 2 H+ + O2 -> 2 CO2 + 2 H2O + Protoporphyrinogen IX  (cytosol)
   Genes: ECP_2457

110. Protoporphyrinogen oxidase (aerobic), EC 1.3.3.4
   1.5 O2 + Protoporphyrinogen IX -> 3 H2O + Protoporphyrin  (cytosol)
   Genes: ECP_4063

111. Protoporphyrinogen oxidase (anaerobic), EC 1.3.3.4
   3 Fumarate + Protoporphyrinogen IX -> Protoporphyrin + 3 Succinate  (cytosol)
   Genes: ECP_4063

112. Oxygen Independent coproporphyrinogen-III oxidase, EC 1.3.98.3, 1.3.99.22
   2 S-Adenosyl-L-methionine + Coproporphyrinogen III -> 2 CO2 + 2 5'-Deoxyadenosine + 2 L-Methionine + Protoporphyrinogen IX  (cytosol)
   Genes: ECP_4077

113. O-Phospho-4-hydroxy-L-threonine:2-oxoglutarate aminotransferase, EC 2.6.1.52
   L-Glutamate + 2-Oxo-3-hydroxy-4-phosphobutanoate <-> 2-Oxoglutarate + O-Phospho-4-hydroxy-L-threonine  (cytosol)
   Genes: ECP_0918

114. 2-succinyl-5-enolpyruvyl-6-hydroxy-3-cyclohexene-1-carboxylate synthase, EC 2.2.1.9
   2-Oxoglutarate + H+ + Isochorismate -> 2-succinyl-5-enolpyruvyl-6-hydroxy-3-cyclohexene-1-carboxylate + CO2  (cytosol)
   Genes: ECP_2308

115. 2-succinyl-6-hydroxy-2,4-cyclohexadiene 1-carboxylate synthase, EC 4.2.99.20
   2-succinyl-5-enolpyruvyl-6-hydroxy-3-cyclohexene-1-carboxylate -> 2-Succinyl-6-hydroxy-2,4-cyclohexadiene-1-carboxylate + Pyruvate  (cytosol)
   Genes: ECP_2307

116. O-succinylbenzoate-CoA synthase, EC 4.2.1.113
   2-Succinyl-6-hydroxy-2,4-cyclohexadiene-1-carboxylate -> H2O + O-Succinylbenzoate  (cytosol)
   Genes: ECP_2305

117. O-succinylbenzoate-CoA ligase, EC 6.2.1.26
   ATP + CoA + O-Succinylbenzoate -> AMP + Diphosphate + O-Succinylbenzoyl-CoA  (cytosol)
   Genes: ECP_2304

118. 1,4-dihydroxy-2-napthoyl-CoA synthase
   H+ + O-Succinylbenzoyl-CoA -> 1,4-dihydroxy-2-napthoyl-CoA + H2O  (cytosol)
   Genes: ECP_2306

119. 1,4-dihydroxy-2-napthoyl-CoA thioesterase
   1,4-dihydroxy-2-napthoyl-CoA + H2O -> CoA + 1,4-Dihydroxy-2-naphthoate + H+  (cytosol)
   Genes: ECP_0747

120. Naphthoate synthase, EC 4.1.3.36
   O-Succinylbenzoyl-CoA -> CoA + 1,4-Dihydroxy-2-naphthoate  (cytosol)
   Genes: ECP_2306

121. 4-Hydroxy-L-threonine synthase, EC 4.2.3.1
   H2O + O-Phospho-4-hydroxy-L-threonine -> 4-Hydroxy-L-threonine + Phosphate  (cytosol)
   Genes: ECP_0004

122. 4-Hydroxy-L-threonine kinase, EC 2.7.1
   4-Hydroxy-L-threonine + ATP -> ADP + H+ + O-Phospho-4-hydroxy-L-threonine  (cytosol)
   Genes: ECP_0003

123. 4-amino-2-methyl-5-phosphomethylpyrimidine synthetase
   5-amino-1-(5-phospho-D-ribosyl)imidazole + H2O + NAD+ -> 4-Amino-2-methyl-5-phosphomethylpyrimidine + 2 Formate + 3 H+ + NADH  (cytosol)
   Genes: ECP_4207

124. Phosphomethylpyrimidine kinase, EC 2.7.4.7
   4-Amino-2-methyl-5-phosphomethylpyrimidine + ATP -> 2-Methyl-4-amino-5-hydroxymethylpyrimidine diphosphate + ADP  (cytosol)
   Genes: ECP_2141

125. 2-Methyl-4-amino-5-hydroxymethylpyrimidine diphosphatase
   2-Methyl-4-amino-5-hydroxymethylpyrimidine diphosphate + H2O -> 4-Amino-2-methyl-5-phosphomethylpyrimidine + H+ + Phosphate  (cytosol)
   Genes: ECP_0507 or ECP_1129

126. Aspartate 1-decarboxylase, EC 4.1.1.15, 4.1.1.11
   L-Aspartate + H+ -> Beta-Alanine + CO2  (cytosol)
   Genes: ECP_0139

127. Pantothenate synthase, EC 6.3.2.1
   Beta-Alanine + ATP + (R)-Pantoate -> AMP + H+ + (R)-Pantothenate + Diphosphate  (cytosol)
   Genes: ECP_0142

128. Pantothenate kinase, EC 2.7.1.33
   ATP + (R)-Pantothenate -> D-4'-Phosphopantothenate + ADP + H+  (cytosol)
   Genes: ECP_4188

129. Phosphopantothenate-cysteine ligase, EC 6.3.2.5
   D-4'-Phosphopantothenate + CTP + L-Cysteine -> N-((R)-4-Phosphopantothenoyl)-L-cysteine + CMP + H+ + Diphosphate  (cytosol)
   Genes: ECP_3737

130. Phosphopantothenoylcysteine decarboxylase, EC 4.1.1.36
   N-((R)-4-Phosphopantothenoyl)-L-cysteine + H+ -> CO2 + Pantetheine 4'-phosphate  (cytosol)
   Genes: ECP_3737

131. Pantetheine-phosphate adenylyltransferase, EC 2.7.7.3
   ATP + H+ + Pantetheine 4'-phosphate -> Dephospho-CoA + Diphosphate  (cytosol)
   Genes: ECP_3732

132. Dephospho-CoA kinase, EC 2.7.1.24
   ATP + Dephospho-CoA -> ADP + CoA + H+  (cytosol)
   Genes: ECP_0104

133. Triphosphoribosyl-dephospho-CoA synthase, EC 2.4.2.52
   ATP + Dephospho-CoA -> 2'-(5''-triphosphoribosyl)-3'-dephospho-CoA + Adenine  (cytosol)
   Genes: ECP_0644

134. L-aspartate oxidase
   L-Aspartate + Ubiquinone-8 -> H+ + Iminoaspartate + Ubiquinol-8  (cytosol)
   Genes: ECP_2576

135. Quinolinate synthase, EC 2.5.1.72
   Dihydroxyacetone phosphate + Iminoaspartate -> 2 H2O + Phosphate + Quinolinate  (cytosol)
   Genes: ECP_0761

136. Nicotinate-nucleotide diphosphorylase (carboxylating), EC 2.4.2.19
   2 H+ + 5-Phospho-alpha-D-ribose 1-diphosphate + Quinolinate -> CO2 + Nicotinate D-ribonucleotide + Diphosphate  (cytosol)
   Genes: ECP_0109

137. Nicotinate-nucleotide dimethylbenzimidazole phosphoribosyltransferase, EC 2.4.2.21
   5,6-Dimethylbenzimidazole + Nicotinate D-ribonucleotide -> N1-(5-Phospho-alpha-D-ribosyl)-5,6-dimethylbenzimidazole + H+ + Nicotinate  (cytosol)
   Genes: ECP_1989

138. Alpha-ribazole 5-phosphate phosphatase, EC 3.1.3.73
   N1-(5-Phospho-alpha-D-ribosyl)-5,6-dimethylbenzimidazole + H2O -> Phosphate + N1-(alpha-D-ribosyl)-5,6-dimethylbenzimidazole  (cytosol)
   Genes: ECP_0668

139. Adenosylcobalamin 5'-phosphate synthase, EC 2.7.8.26
   Adenosine-GDP-cobinamide + N1-(alpha-D-ribosyl)-5,6-dimethylbenzimidazole -> Adenosylcobalamin + GMP + H+  (cytosol)
   Genes: ECP_1990

140. Cob(I)alamin adenosyltransferase, EC 2.5.1.17
   ATP + Cob(I)alamin + H+ <-> Adenosylcobalamin + Inorganic triphosphate  (cytosol)
   Genes: ECP_1319

141. Cobinamide adenyltransferase, EC 2.5.1.17
   ATP + Cobinamide + H+ <-> Adenosyl cobinamide + Inorganic triphosphate  (cytosol)
   Genes: ECP_1319

142. Adenosyl cobinamide kinase, EC 2.7.1.156
   Adenosyl cobinamide + ATP -> Adenosyl cobinamide phosphate + ADP + H+  (cytosol)
   Genes: ECP_1991

143. Adenosyl cobinamide phosphate guanyltransferase, EC 2.7.7.62
   Adenosyl cobinamide phosphate + GTP + H+ -> Adenosine-GDP-cobinamide + Diphosphate  (cytosol)
   Genes: ECP_1991

144. Adenosylcobalamin phosphate synthase
   N1-(5-Phospho-alpha-D-ribosyl)-5,6-dimethylbenzimidazole + Adenosine-GDP-cobinamide -> Adenosylcobalamin-phosphate + GMP + H+  (cytosol)
   Genes: ECP_1990

145. Adenosylcobalamin phosphate phosphatase
   Adenosylcobalamin-phosphate [cytosol] + H2O [periplasm] -> Adenosylcobalamin [cytosol] + Phosphate [periplasm]
   Genes: ECP_0668

146. Nicotinic acid mononucleotide pyrophosphorylase, EC 6.3.4.21
   ATP + H2O + Nicotinate + 5-Phospho-alpha-D-ribose 1-diphosphate -> ADP + Nicotinate D-ribonucleotide + Phosphate + Diphosphate  (cytosol)
   Genes: pncB

147. L-aspartate oxidase
   L-Aspartate + Menaquinone 8 -> H+ + Iminoaspartate + Menaquinol 8  (cytosol)
   Genes: ECP_2576

148. L-aspartate oxidase, EC 1.5.99
   L-Aspartate + Fumarate -> H+ + Iminoaspartate + Succinate  (cytosol)
   Genes: ECP_2576

149. L-aspartate oxidase, EC 1.4.3.16
   L-Aspartate + O2 -> Hydrogen peroxide + H+ + Iminoaspartate  (cytosol)
   Genes: ECP_2576

150. Chorismate pyruvate lyase, EC 4.1.3.40
   Chorismate -> 4-Hydroxybenzoate + Pyruvate  (cytosol)
   Genes: ECP_4256

151. Cyclic pyranopterin monophosphate synthase, EC 4.1.99.18
   GTP + H2O -> Cyclic pyranopterin monophosphate + Diphosphate  (cytosol)
   Genes: ECP_0795 and ECP_0797

152. 3,4-Dihydroxy-2-butanone-4-phosphate synthase, EC 4.1.99.12
   D-Ribulose 5-phosphate -> 3,4-dihydroxy-2-butanone 4-phosphate + Formate + H+  (cytosol)
   Genes: ECP_3136

153. Riboflavin synthase, EC 2.5.1.9, 2.5.1.78
   4-(1-D-Ribitylamino)-5-aminouracil + 3,4-dihydroxy-2-butanone 4-phosphate -> 6,7-Dimethyl-8-(1-D-ribityl)lumazine + 2 H2O + Phosphate  (cytosol)
   Genes: ECP_1609

154. Riboflavin synthase, EC 2.5.1.9
   2 6,7-Dimethyl-8-(1-D-ribityl)lumazine -> 4-(1-D-Ribitylamino)-5-aminouracil + Riboflavin  (cytosol)
   Genes: ECP_0474

155. Flavin reductase, EC 1.5.1.41, 1.5.1.30
   H+ + NADPH + Riboflavin -> NADP+ + Reduced riboflavin  (cytosol)
   Genes: ECP_4057 or (ECP_2737 and ECP_2738)

156. Flavin reductase (NAD), EC 1.5.1.41, 1.5.1.36
   H+ + NADH + Riboflavin -> NAD+ + Reduced riboflavin  (cytosol)
   Genes: ECP_4057

157. Riboflavin kinase, EC 2.7.1.26
   ATP + Riboflavin -> ADP + FMN + H+  (cytosol)
   Genes: ECP_0023

158. FMN adenylyltransferase, EC 2.7.7.2
   ATP + FMN + H+ -> FAD + Diphosphate  (cytosol)
   Genes: ECP_0023

159. FMN reductase, EC 1.5.1.41, 1.5.1.42, 1.5.1.36, 1.5.1.39, 1.5.1.-
   FMN + H+ + NADH -> Reduced FMN + NAD+  (cytosol)
   Genes: ECP_0949 or ECP_4057

160. FMN reductase, EC 1.5.1.38, 1.5.1.39, 1.5.1.-
   FMN + H+ + NADPH -> Reduced FMN + NADP+  (cytosol)
   Genes: ECP_4057 or ECP_0949 or (ECP_2737 and ECP_2738)

161. 2,3-dihydroxybenzoylserine hydrolase
   2,3-dihydroxybenzoylserine + H2O -> 2,3-Dihydroxybenzoate + L-Serine  (cytosol)

162. 2,3-dihydro-2,3-dihydroxybenzoate dehydrogenase, EC 1.3.1.28
   2,3-Dihydro-2,3-dihydroxybenzoate + NAD+ <-> 2,3-Dihydroxybenzoate + H+ + NADH  (cytosol)
   Genes: ECP_0628

163. 2,3-dihydroxybenzoate adenylate synthase, EC 2.7.7.58
   2,3-Dihydroxybenzoate + ATP + H+ -> (2,3-Dihydroxybenzoyl)adenylate + Diphosphate  (cytosol)
   Genes: ECP_0626

164. Enterochelin synthase
   3 (2,3-Dihydroxybenzoyl)adenylate + 3 L-seryl-AMP -> 6 AMP + Enterochelin + 9 H+  (cytosol)
   Genes: ECP_0614

165. (L-seryl)adenylate synthase
   ATP + H+ + L-Serine <-> Diphosphate + L-seryl-AMP  (cytosol)
   Genes: ECP_0618

166. 1-Deoxy-D-xylulose kinase, EC 2.7.1
   ATP + 1-deoxy-D-xylulose -> ADP + 1-deoxy-D-xylulose 5-phosphate + H+  (cytosol)
   Genes: ECP_3667

167. Erythrose 4-phosphate dehydrogenase, EC 1.2.1.72
   D-Erythrose 4-phosphate + H2O + NAD+ <-> 4-Phospho-D-erythronate + 2 H+ + NADH  (cytosol)
   Genes: ECP_2916 or ECP_1727

168. Erythronate 4-phosphate (4per) dehydrogenase, EC 1.1.1.290
   4-Phospho-D-erythronate + NAD+ <-> H+ + NADH + 2-Oxo-3-hydroxy-4-phosphobutanoate  (cytosol)
   Genes: ECP_2359

169. FAD reductase, EC 1.5.1.37, 1.5.1.36, 1.5.1.45
   FAD + H+ + NADH -> FADH2 + NAD+  (cytosol)
   Genes: ECP_4057

170. FAD reductase, EC 1.5.1.45, 1.5.1.30
   FAD + H+ + NADPH -> FADH2 + NADP+  (cytosol)
   Genes: ECP_2737 and ECP_2738

171. GDP diphosphokinase, EC 2.7.6.5
   ATP + GDP -> AMP + H+ + Guanosine 3',5'-bis(diphosphate)  (cytosol)
   Genes: ECP_2765 or ECP_3748

172. Guanosine-3',5'-bis(diphosphate) 3'-diphosphatase, EC 3.1.7.2
   H2O + Guanosine 3',5'-bis(diphosphate) -> GDP + Diphosphate  (cytosol)
   Genes: ECP_3748

173. Glutathione hydralase (periplasmic), EC 3.4.19.13
   Reduced glutathione + H2O -> Cys Gly + L-Glutamate  (periplasm)
   Genes: ECP_3540

174. GTP cyclohydrolase I, EC 3.5.4.16
   GTP + H2O -> 2-Amino-4-hydroxy-6-(erythro-1,2,3-trihydroxypropyl)dihydropteridine triphosphate + Formate + H+  (cytosol)
   Genes: ECP_2193

175. 6-carboxy-5,6,7,8-tetrahydropterin synthase, EC 4.1.2.50
   2-Amino-4-hydroxy-6-(erythro-1,2,3-trihydroxypropyl)dihydropteridine triphosphate + H2O -> Acetaldehyde + 6-carboxy-5,6,7,8-tetrahydropterin + H+ + Inorganic triphosphate  (cytosol)
   Genes: ECP_2739

176. 7-deaza-7-carboxyguanine synthase, EC 4.3.99.3
   6-carboxy-5,6,7,8-tetrahydropterin + H+ -> 7-deaza-7-carboxyguanine + Ammonium  (cytosol)

177. 7-cyano-7-carbaguanine synthase, EC 6.3.4.20
   ATP + 7-deaza-7-carboxyguanine + Ammonium -> ADP + H2O + H+ + Phosphate + 7-cyano-7-carbaguanine  (cytosol)
   Genes: ECP_0505

178. 7-cyano-7-deazaguanine reductase, EC 1.7.1.13
   3 H+ + 2 NADPH + 7-cyano-7-carbaguanine -> 2 NADP+ + 7-aminomethyl-7-deazaguanine  (cytosol)
   Genes: ECP_2776

179. Dihydroneopterin triphosphate pyrophosphatase, EC 3.6.1.67
   2-Amino-4-hydroxy-6-(erythro-1,2,3-trihydroxypropyl)dihydropteridine triphosphate + H2O -> Dihydroneopterin monophosphate + H+ + Diphosphate  (cytosol)
   Genes: ECP_0101 or ECP_1809

180. Dihydroneopterin monophosphate dephosphorylase, EC 3.6.1.-
   Dihydroneopterin monophosphate + H2O -> Dihydroneopterin + Phosphate  (cytosol)

181. Dihydroneopterin aldolase reversible, EC 4.1.2.25
   Dihydroneopterin <-> 6-hydroxymethyl dihydropterin + Glycolaldehyde  (cytosol)
   Genes: ECP_3148

182. 6-hydroxymethyl-dihydropterin pyrophosphokinase, EC 2.7.6.3
   6-hydroxymethyl dihydropterin + ATP -> 6-hydroxymethyl-dihydropterin pyrophosphate + AMP + H+  (cytosol)
   Genes: ECP_0152

183. Dihydroneopterin epimerase
   Dihydroneopterin <-> Dihydromonapterin  (cytosol)
   Genes: ECP_3148

184. Dihydromonapterin reductase
   Dihydromonapterin + H+ + NADPH -> NADP+ + Tetrahydromonapterin  (cytosol)
   Genes: ECP_1550

185. Dihydroneopterin triphosphate 2'-epimerase, EC 5.1.99.
   2-Amino-4-hydroxy-6-(erythro-1,2,3-trihydroxypropyl)dihydropteridine triphosphate <-> Dihydromonapterin-triphosphate  (cytosol)
   Genes: ECP_2342

186. GTP cyclohydrolase II (25drapp), EC 3.5.4.25
   GTP + 3 H2O -> 2,5-Diamino-6-(ribosylamino)-4-(3H)-pyrimidinone 5'-phosphate + Formate + 2 H+ + Diphosphate  (cytosol)
   Genes: ECP_1330

187. Diaminohydroxyphosphoribosylaminopryrimidine deaminase (25drapp), EC 3.5.4.26
   2,5-Diamino-6-(ribosylamino)-4-(3H)-pyrimidinone 5'-phosphate + H2O + H+ -> 5-Amino-6-(5'-phosphoribosylamino)uracil + Ammonium  (cytosol)
   Genes: ECP_0473

188. 5-amino-6-(5-phosphoribosylamino)uracil reductase, EC 1.1.1.193
   5-Amino-6-(5'-phosphoribosylamino)uracil + H+ + NADPH -> 5-Amino-6-(5'-phosphoribitylamino)uracil + NADP+  (cytosol)
   Genes: ECP_0473

189. Pyrimidine phosphatase, EC 3.1.3.104, 3.1.3.-
   5-Amino-6-(5'-phosphoribitylamino)uracil + H2O -> 4-(1-D-Ribitylamino)-5-aminouracil + Phosphate  (cytosol)

190. GTP diphosphokinase, EC 2.7.6.5
   ATP + GTP -> AMP + Guanosine 3'-diphosphate 5'-triphosphate + H+  (cytosol)
   Genes: ECP_2765

191. Guanosine 3'-diphosphate 5'-triphosphate 3'-diphosphatase, EC 3.1.7.2
   Guanosine 3'-diphosphate 5'-triphosphate + H2O -> GTP + Diphosphate  (cytosol)
   Genes: ECP_3748

192. Guanosine-5'-triphosphate,3'-diphosphate diphosphatase, EC 3.6.1.40, 3.6.1.11
   Guanosine 3'-diphosphate 5'-triphosphate + H2O -> H+ + Phosphate + Guanosine 3',5'-bis(diphosphate)  (cytosol)
   Genes: gpp

193. Hydroxyethylthiazole kinase, EC 2.7.1.50
   4-Methyl-5-(2-hydroxyethyl)-thiazole + ATP -> 4-Methyl-5-(2-phosphoethyl)-thiazole + ADP + H+  (cytosol)
   Genes: ECP_2142

194. Hydroxymethylpyrimidine kinase (ATP), EC 2.7.1.49
   4-Amino-5-hydroxymethyl-2-methylpyrimidine + ATP -> 4-Amino-2-methyl-5-phosphomethylpyrimidine + ADP + H+  (cytosol)
   Genes: ECP_2141 or ECP_2442

195. Isochorismate synthase, EC 5.4.4.2
   Chorismate <-> Isochorismate  (cytosol)
   Genes: ECP_2309

196. Isochorismatase, EC 3.3.2.1
   H2O + Isochorismate -> 2,3-Dihydro-2,3-dihydroxybenzoate + Pyruvate  (cytosol)
   Genes: ECP_0627

197. Isochorismate synthase, EC 5.4.4.2
   Chorismate -> Isochorismate  (cytosol)
   Genes: ECP_0625

198. Lipoate-ATP adenylate transferase, EC 6.3.1.20, 2.7.7.63
   ATP + Lipoate -> Lipoyl-AMP + Diphosphate  (cytosol)
   Genes: ECP_4770

199. Lipoyl-adenylate protein ligase
   Lipoyl-AMP -> AMP + Lipoate (protein bound)  (cytosol)
   Genes: ECP_4770

200. Lipoyl(octanoyl) transferase
   H+ + Octanoyl-ACP (n-C8:0ACP) -> Acyl carrier protein + Octanoate (protein bound)  (cytosol)
   Genes: ECP_0660

201. Malonyl-CoA methyltransferase
   S-Adenosyl-L-methionine + Malonyl CoA -> S-Adenosyl-L-homocysteine + Malonyl-CoA methyl ester  (cytosol)
   Genes: ECP_0791

202. 3-Oxo-glutaryl-[ACP] methyl ester synthase
   H+ + Malonyl-[acyl-carrier protein] + Malonyl-CoA methyl ester -> CO2 + CoA + 3-Oxo-glutaryl-[acyl-carrier protein] methyl ester  (cytosol)
   Genes: ECP_1083

203. 3-Oxo-glutaryl-[ACP] methyl ester reductase
   H+ + NADPH + 3-Oxo-glutaryl-[acyl-carrier protein] methyl ester -> 3-Hydroxyglutaryl-[acyl-carrier protein] methyl ester + NADP+  (cytosol)
   Genes: ECP_1085

204. 3-Oxo-glutaryl-[ACP] methyl ester dehydratase, EC 4.2.1.59
   3-Hydroxyglutaryl-[acyl-carrier protein] methyl ester -> Enoylglutaryl-[acyl-carrier protein] methyl ester + H2O  (cytosol)
   Genes: ECP_0188

205. Enoylglutaryl-[ACP] methyl ester reductase, EC 1.3.1.10
   Enoylglutaryl-[acyl-carrier protein] methyl ester + H+ + NADPH -> Glutaryl-[acyl-carrier protein] methyl ester + NADP+  (cytosol)
   Genes: ECP_1342

206. 3-Oxo-pimeloyl-[ACP] methyl ester synthase
   Glutaryl-[acyl-carrier protein] methyl ester + H+ + Malonyl-[acyl-carrier protein] -> Acyl carrier protein + CO2 + 3-Oxo-pimeloyl-[acyl-carrier protein] methyl ester  (cytosol)
   Genes: ECP_2362

207. 3-Oxo-pimeloyl-[ACP] methyl ester reductase
   H+ + NADPH + 3-Oxo-pimeloyl-[acyl-carrier protein] methyl ester -> 3-Hydroxypimeloyl-[acyl-carrier protein] methyl ester + NADP+  (cytosol)
   Genes: ECP_1085

208. 3-Oxo-pimeloyl-[ACP] methyl ester dehydratase, EC 4.2.1.59
   3-Hydroxypimeloyl-[acyl-carrier protein] methyl ester -> Enoylpimeloyl-[acyl-carrier protein] methyl ester + H2O  (cytosol)
   Genes: ECP_0188

209. Enoylpimeloyl-[ACP] methyl ester reductase, EC 1.3.1.10
   Enoylpimeloyl-[acyl-carrier protein] methyl ester + H+ + NADPH -> NADP+ + Pimeloyl-[acyl-carrier protein] methyl ester  (cytosol)
   Genes: ECP_1342

210. Pimeloyl-[ACP] methyl ester esterase, EC 3.1.1.85
   H2O + Pimeloyl-[acyl-carrier protein] methyl ester -> Methanol + Pimeloyl-[acyl-carrier protein]  (cytosol)
   Genes: ECP_3498

211. NAD diphosphatase, EC 3.6.1.22, 3.6.1.9
   H2O + NAD+ -> AMP + 2 H+ + NMN  (cytosol)
   Genes: ECP_4209 or ECP_2435

212. Nicotinamide-nucleotide adenylyltransferase, EC 2.7.7.18, 2.7.7.1
   ATP + H+ + NMN -> NAD+ + Diphosphate  (cytosol)
   Genes: ECP_4774 or ECP_0669

213. Nicotinamide-nucleotide amidase, EC 3.5.1.42
   H2O + NMN -> Ammonium + Nicotinate D-ribonucleotide  (cytosol)

214. NMN nucleosidase, EC 3.2.2.14
   H2O + NMN -> H+ + Nicotinamide + Alpha-D-Ribose 5-phosphate  (cytosol)

215. Nicotinamidase, EC 3.5.1.19
   H2O + Nicotinamide -> Nicotinate + Ammonium  (cytosol)
   Genes: ECP_1716

216. NAD kinase, EC 2.7.1.23
   ATP + NAD+ -> ADP + H+ + NADP+  (cytosol)
   Genes: ECP_2615

217. NAD nucleosidase, EC 3.5.1.-, 3.2.2.5, 3.2.2.6
   H2O + NAD+ -> ADPribose + H+ + Nicotinamide  (cytosol)

218. NADP phosphatase, EC 3.1.3.2, 3.1.3.-, 3.1.3.1
   H2O + NADP+ -> NAD+ + Phosphate  (cytosol)

219. NAD synthase (nh3), EC 6.3.5.1, 6.3.1.5
   ATP + Deamino-NAD+ + Ammonium -> AMP + H+ + NAD+ + Diphosphate  (cytosol)
   Genes: ECP_1686

220. 3-methyl-2-oxobutanoate hydroxymethyltransferase, EC 2.1.2.11
   3-Methyl-2-oxobutanoate + H2O + 5,10-Methylenetetrahydrofolate -> 2-Dehydropantoate + 5,6,7,8-Tetrahydrofolate  (cytosol)
   Genes: ECP_0143

221. 2-dehydropantoate 2-reductase, EC 1.1.1.169
   2-Dehydropantoate + H+ + NADPH -> NADP+ + (R)-Pantoate  (cytosol)
   Genes: ECP_0485 or ECP_3967

222. Octanoate non-lipoylated apo domain ligase
   ATP + H+ + Octanoate (n-C8:0) -> AMP + Octanoate (protein bound) + Diphosphate  (cytosol)
   Genes: ECP_4770

223. Tyrosine lyase, EC 4.1.99.19
   S-Adenosyl-L-methionine + NADPH + L-Tyrosine -> P-Cresol + 5'-Deoxyadenosine + Dehydroglycine + H+ + L-Methionine + NADP+  (cytosol)
   Genes: ECP_4203

224. Thiamine kinase, EC 2.7.1.89
   ATP + Thiamin -> ADP + H+ + Thiamin monophosphate  (cytosol)
   Genes: ECP_1098

225. Biotin sulfoxide reductase
   D-biotin d-sulfoxide + H+ + NADH -> Biotin + H2O + NAD+  (cytosol)
   Genes: ECP_3654

226. Nmn hydrolysis, EC 3.1.3.5, 3.1.3.-
   H2O + NMN -> Phosphate + N Ribosylnicotinamide  (extracellular space)
   Genes: ECP_2739

227. Ribosylnicotinamide kinase, EC 2.7.1.22
   ATP + N Ribosylnicotinamide -> ADP + H+ + NMN  (cytosol)
   Genes: ECP_4774

228. Biotin sulfoxide reductase, EC 1.-.-.-
   D-biotin d-sulfoxide + H+ + NADPH -> Biotin + H2O + NADP+  (cytosol)
   Genes: ECP_3654